Organism: Escherichia coli K-12 MG1655
Location: Cell inner membrane; Multi-pass membrane protein
General function: Involved in transmembrane transport
Specific function: Specific function unknown

Gene Ontology:
Process: establishment of localization; transmembrane transport; transport

References:
PMID 3062312, PMID 9278503, PMID 15919996, PMID 16738553, PMID 8905232

Protein: Uncharacterized MFS-type transporter ycaD (ycaD, b0898, UniProt P21503)